MNXR101522: UDPgalactose 1,2-diacylglycerol 3-beta-D-galactosyltransferase (n-C18 4)

Reaction: UDP + 1,2-Diacyl-3-beta-D-galactosyl-sn-glycerol (n-C18 4) = UDP-alpha-D-galactose + 1,2-Diacyl-sn-glycerol (dioctadec-6-9-12-15-tetraenoyl, n-C18 4)
Not balanced or not checked.
Compounds:
- UDP (MNXM1102128; chebi:58223), C9H11N2O12P2, charge -3, SMILES O=C1C=CN([C@@H]2O[C@H](COP(=O)([O-])OP(=O)([O-])[O-])[C@@H](O)[C@H]2O)C(=O)N1
- 1,2-Diacyl-3-beta-D-galactosyl-sn-glycerol (n-C18 4) (MNXM146477; biggM:mgdg184_6_9_12_15)
- UDP-alpha-D-galactose (MNXM1104754; chebi:66914), C15H22N2O17P2, charge -2, SMILES O=C1C=CN([C@@H]2O[C@H](COP(=O)([O-])OP(=O)([O-])O[C@H]3O[C@H](CO)[C@H](O)[C@H](O)[C@H]3O)[C@@H](O)[C@H]2O)C(=O)N1
- 1,2-Diacyl-sn-glycerol (dioctadec-6-9-12-15-tetraenoyl, n-C18 4) (MNXM147344; biggM:12dgr184_6_9_12_15)

The same reaction in each source database:
- BiGG MGDG184_6_9_12_15 (UDPgalactose 1,2-diacylglycerol 3-beta-D-galactosyltransferase (n-C18 4)): H+ + UDP C9H11N2O12P2 + 1,2-Diacyl-3-beta-D-galactosyl-sn-glycerol (n-C18 4) = UDPgalactose + 1,2-Diacyl-sn-glycerol (dioctadec-6-9-12-15-tetraenoyl, n-C18 4)
